dibenzothiophene desulfurization (MetaCyc pathway; reactions matched in BKMS-react)

- phenol 2-monooxygenase (NADPH) (EC 1.14.13.7); rubredoxin-NAD(P)+ reductase (EC 1.18.1.4);  (EC 1.5.1); flavin reductase (NADPH) (EC 1.5.1.30) [Homo sapiens BLVRB; Mus musculus Blvrb]; flavin reductase (NADH) (EC 1.5.1.36); FAD reductase (NADH) (EC 1.5.1.37); FMN reductase (NADPH) (EC 1.5.1.38) [Saccharomyces cerevisiae S288C ARO2; Escherichia coli K-12 ssuE; Bacillus subtilis subsp. subtilis str. 168 nfrA1]; FMN reductase [NAD(P)H] (EC 1.5.1.39) [Saccharomyces cerevisiae S288C LOT6; Bacillus subtilis subsp. subtilis str. 168 nfrA2]; riboflavin reductase [NAD(P)H] (EC 1.5.1.41) [Escherichia coli K-12 fre]; FMN reductase (NADH) (EC 1.5.1.42) [Escherichia coli K-12 rutF]: FMNH2 + NAD+ = FMN + NADH + H+
   note: see R05706 (NADPH); natural substrates
   ids: KEGG R05705; MetaCyc FMNREDUCT-RXN_WOP,RXN-9510; SABIO-RK 5301; BRENDA BR36899_WOP
- dibenzothiophene monooxygenase (EC 1.14.14.21); no enzyme assigned: dibenzothiophene + FMNH2 + O2 = dibenzothiophene-5-oxide + FMN + H2O
   note: natural substrates
   ids: MetaCyc RXN-621; BRENDA BR51580
- no enzyme assigned; dibenzothiophene monooxygenase (EC 1.14.14.21): dibenzothiophene-5-oxide + FMNH2 + O2 = dibenzothiophene-5,5-dioxide + FMN + H2O
   note: natural substrates
   ids: MetaCyc RXN-622; BRENDA BR51581
- dibenzothiophene sulfone monooxygenase (EC 1.14.14.22): dibenzothiophene-5,5-dioxide + FMNH2 + NADH + O2 = 2'-hydroxybiphenyl-2-sulfinate + H2O + FMN + NAD+ + H+
   note: natural substrates
   ids: MetaCyc RXN-20709; BRENDA BR51582
- UDP-sulfoquinovose synthase (EC 3.13.1.1) [Arabidopsis thaliana SQD1]; 2'-hydroxybiphenyl-2-sulfinate desulfinase (EC 3.13.1.3): 2'-hydroxybiphenyl-2-sulfinate + H2O = 2-hydroxybiphenyl + sulfite
   note: natural substrates
   ids: KEGG R07311; MetaCyc RXN-624; BRENDA BR22649
Gene names in square brackets are Swiss-Prot proteins with that EC number.